Type: complex
Organism: Homo sapiens

Targets:
- [this complex] down-regulates CRHR1 (indirect). PMID 33536967
- [this complex] down-regulates CRHR2 (indirect). PMID 33536967
- [this complex] down-regulates Excitatory_synaptic_transmission (phenotype) (indirect). PMID 18790874
- [this complex] up-regulates the quantity of chloride (small molecule) by relocalization. PMID 18790874

Regulator: GABA-A (a2-b1-g2) receptor
Identifier: SIGNOR-C331
Members: GABRB1, GABRG2, GABRA2